Curated chemical-gene interactions, Comparative Toxicogenomics Database
Organism: organism not stated

The compound results in decreased activity of protein:
- TYR (PMID 26178874)

Interactions in context:
- the compound inhibits the reaction [Tetrachlorodibenzodioxin results in increased activity of AHR protein] (PMID 14646185)

Effects on cell and tissue processes:
- the compound results in decreased alpha-amylase activity (PMID 26178874)
- the compound results in decreased alpha-glucosidase activity (PMID 31071387)

Compound: alizarin (MeSH C010078)
